Organism: Chlorobiales
Source: RegPrecise 3
Regulator type: Transcription factor
Regulation mode: repressor
Genomes: Chlorobium limicola DSM 245 (4 genes); Chlorobium phaeobacteroides DSM 266 (4 genes); Chlorobium phaeobacteroides BS1 (6 genes); Chlorobium ferrooxidans DSM 13031 (4 genes); Chlorobaculum parvum NCIB 8327 (4 genes)
Most common sites: GTAACAC-(13)-GTGCTAC, ATAGCAC-(13)-GTGCTAT, GTAGCAC-(13)-GTGCTAC, GTAACAC-(13)-GTGCTAT, ATAGCAC-(13)-ATGCTAT

Regulated gene orthologs, most conserved first:
- nikQ (Transmembrane component NikQ of energizing module of nickel ECF transporter): 5 of 5 genomes (Clim_2006, Cpha266_0485, Cphamn1_1131, CferDRAFT_0981, Cpar_0464)
- nikO (ATPase component NikO of energizing module of nickel ECF transporter): 5 of 5 genomes (Clim_2007, Cpha266_0484, Cphamn1_1130, CferDRAFT_0982, Cpar_0463)
- ompN (Hypothetical outer membrane porin, nickel regulated): 4 of 5 genomes (Clim_2004, Cpha266_0487, CferDRAFT_0979, Cpar_0466)
- nikMN (Substrate-specific component NikM of nickel ECF transporter / Additional substrate-specific component NikN of nickel ECF transporter): 4 of 5 genomes (Clim_2005, Cpha266_0486, CferDRAFT_0980, Cpar_0465)
- nikR (Nickel responsive regulator NikR, CopG family): 1 of 5 genomes (Cphamn1_1135)
- nikK (Additional periplasmic component NikK of nickel ECF transporter): 1 of 5 genomes (Cphamn1_1134)
- nikM (Substrate-specific component NikM of nickel ECF transporter): 1 of 5 genomes (Cphamn1_1133)
- nikN (Additional substrate-specific component NikN of nickel ECF transporter): 1 of 5 genomes (Cphamn1_1132)

Regulog: NikR - Chlorobiales
Biological process: Nickel homeostasis
Effector: Nickel ion, (Ni2+)
Regulator family: NikR
